MNXR177746: RXN0-6566.c

Reaction: GMP + diphosphate + Ligated-RNAs = GTP + Cyclic-Phosphate-Terminated-RNAs + 5Prime-OH-Terminated-RNAs
Not balanced or not checked.

The same reaction in each source database:
- ModelSEED rxn26437 (RXN0-6566.c): GTP + 5Prime-OH-Terminated-RNAs + Cyclic-Phosphate-Terminated-RNAs = PPi + GMP + Ligated-RNAs
